Ouabain
Gallus gallus, Comparative Toxicogenomics Database, MeSH D010042

Effects on cell and tissue processes:
- [Ouabain affects regulation of skeletal muscle contraction by neural stimulation via neuromuscular junction] which results in increased negative regulation of striated muscle contraction, in Neck Muscles (PMID 29174112)
- [Ouabain affects regulation of the force of skeletal muscle contraction] which results in increased positive regulation of striated muscle contraction, in Neck Muscles (PMID 29174112)
- Ouabain affects regulation of skeletal muscle contraction by neural stimulation via neuromuscular junction, in Neck Muscles (PMID 29174112)
- Ouabain affects regulation of the force of skeletal muscle contraction, in Neck Muscles (PMID 29174112)
